An enzyme

[Reaction]
* ATP + malonate + CoA = AMP + diphosphate + malonyl-CoA

[Reactions in KEGG]
* ATP + Malonate + CoA <=> AMP + Diphosphate + Malonyl-CoA (R12300)

[Substrates]
* ATP; malonate; CoA

[Products]
* AMP; diphosphate; malonyl-CoA

[Pathways]
* Fatty acid biosynthesis (map00061)
* Metabolic pathways (map01100)

This enzyme is malonate---CoA ligase.
EC 6.2.1.76
Class: Ligases > Forming carbon-sulfur bonds > Acid-thiol ligases
Systematic name: malonate:CoA ligase (AMP-forming)
Also called: ACSF3 (gene name); AAE13 (gene name); malonyl-CoA synthetase

[Comment]
* The enzyme, found in mitochondria, detoxifies malonate, which is a potent inhibitor of mitochondrial respiration, and provides malonyl-CoA to the mitochondrial fatty acid biosynthesis pathway.

[Orthologs]
* malonyl-CoA/methylmalonyl-CoA synthetase (matB, K18661)
* malonyl-CoA/methylmalonyl-CoA synthetase (ACSF3, K18660): human ACSF3; Arabidopsis AAE13

[History]
* EC 6.2.1.76 created 2022

[References]
* Gueguen V et al. Fatty acid and lipoic acid biosynthesis in higher plant mitochondria. J Biol Chem 275:5016-25 (2000) PMID:10671542
* Witkowski A et al. Mammalian ACSF3 protein is a malonyl-CoA synthetase that supplies the chain extender units for mitochondrial fatty acid synthesis. J Biol Chem 286:33729-36 (2011) PMID:21846720
* Chen H et al. Malonyl-CoA synthetase, encoded by ACYL ACTIVATING ENZYME13, is essential for growth and development of Arabidopsis. Plant Cell 23:2247-62 (2011) PMID:21642549
* Guan X and Nikolau BJ. AAE13 encodes a dual-localized malonyl-CoA synthetase that is crucial for mitochondrial fatty acid biosynthesis. Plant J 85:581-93 (2016) PMID:26836315
* Bowman CE et al. The Mammalian Malonyl-CoA Synthetase ACSF3 Is Required for Mitochondrial Protein Malonylation and Metabolic Efficiency. Cell Chem Biol 24:673-684.e4 (2017) PMID:28479296
* Bowman CE and Wolfgang MJ. Role of the malonyl-CoA synthetase ACSF3 in mitochondrial metabolism. Adv Biol Regul 71:34-40 (2019) PMID:30201289
